EC 3.1.3.12: trehalose-phosphatase (BRENDA) (part 5 of 5)

Protein in Cryptococcus neoformans: Q059G6 [Petzold 2006]
Substrates and products in Cryptococcus neoformans: trehalose 6-phosphate + H2O -> trehalose + phosphate [Petzold 2006]
Names used in Cryptococcus neoformans: T6P phosphatase [Petzold 2006]; TPS2 [Petzold 2006]; trehalose-6-phosphate phosphatase [Petzold 2006]

Protein in Zea mays: studied in [Iordachescu 2008]
Function in Zea mays: malfunction (study of ra mutants reveal that RA3 acts upstream of transcriptional regulator RA1 to regulate maize inflorescence meristem identity and determinacy) [Iordachescu 2008]
Source tissue in Zea mays: inflorescence (accumulates mostly in young inflorescences at the stage of axillary meristem primordia initiation) [Iordachescu 2008]
Names used in Zea mays: RA3 [Iordachescu 2008]; trehalose 6-phosphate phosphatase [Iordachescu 2008]

Protein in Cytophaga hutchinsonii: studied in [Avonce 2010]
Specific activity in Cytophaga hutchinsonii: trehalose-6-phosphate phosphatase activity is 30fold higher compared to the corresponding yeast enzyme [Avonce 2010]
Function in Cytophaga hutchinsonii: malfunction (complementation assays using different yeast mutants show that ChTPSP possesses trehalose-6-phosphate synthase and trehalose-6-phosphate phosphatase activities) [Avonce 2010]
Names used in Cytophaga hutchinsonii: ChTPSP (bifunctional enzyme) [Avonce 2010]; trehalose 6-phosphate phosphatase [Avonce 2010]

Protein in Triticum aestivum: studied in [Lawlor 2014]
Natural substrates and products in Triticum aestivum: trehalose 6-phosphate + H2O -> trehalose + phosphate [Lawlor 2014]
Names used in Triticum aestivum: T6P phosphatase [Lawlor 2014]; TPP [Lawlor 2014]; trehalose 6-phosphate phosphatase [Lawlor 2014]

Protein in Thermoproteus tenax ATCC 35583: tpsp (G4RK44) (bifunctional trehalose-6-phosphate synthase/phosphatase, EC 2.4.1.15 and EC 3.1.3.12) [Zaparty 2013]
Substrates and products in Thermoproteus tenax ATCC 35583: alpha,alpha-1,1-trehalose 6-phosphate -> alpha,alpha-1,1-trehalose + phosphate [Zaparty 2013]; enzyme addtionally acts as tzrehalose 6-phosphate synthase, reaction of EC 2.4.1.15 [Zaparty 2013]; UDP-alpha-D-glucose + D-glucose 6-phosphate -> UDP + alpha,alpha-trehalose 6-phosphate [Zaparty 2013]

Protein in Thermoproteus tenax DSM 2078: tpsp (G4RK44) [Zaparty 2013]
Substrates and products in Thermoproteus tenax DSM 2078: alpha,alpha-1,1-trehalose 6-phosphate -> alpha,alpha-1,1-trehalose + phosphate [Zaparty 2013]; enzyme addtionally acts as tzrehalose 6-phosphate synthase, reaction of EC 2.4.1.15 [Zaparty 2013]; UDP-alpha-D-glucose + D-glucose 6-phosphate -> UDP + alpha,alpha-trehalose 6-phosphate [Zaparty 2013]

Protein in Mycobacterium tuberculosis ATCC 25618: studied in [Shi 2013]; otsB (P9WFZ5) [Kapil 2019]
Natural substrates and products in Mycobacterium tuberculosis ATCC 25618: trehalose 6-phosphate + H2O -> trehalose + phosphate [Shi 2013]; alpha,alpha-trehalose 6-phosphate + H2O -> alpha,alpha-trehalose + phosphate [Kapil 2019]

Protein in Bradyrhizobium japonicum: in symbiosis with Glycine max, strain USDA 110 - a low trehalose accumulator, and strain USDA 61A76 - a high trehalose accumulator [Salminen 1986]
Substrates and products in Bradyrhizobium japonicum: trehalose-6-phosphate + H2O -> trehalose + phosphate [Salminen 1986]
Source tissue in Bradyrhizobium japonicum: root nodule (bacteroids) [Salminen 1986]

Protein in Cryptococcus neoformans H99: Q059G6 [Petzold 2006]
Substrates and products in Cryptococcus neoformans H99: trehalose 6-phosphate + H2O -> trehalose + phosphate [Petzold 2006]

Protein in Propionibacterium freudenreichii subsp. shermanii NIZO B365: studied in [Cardoso 2007]
Substrates and products in Propionibacterium freudenreichii subsp. shermanii NIZO B365: trehalose 6-phosphate + H2O -> trehalose + phosphate [Cardoso 2007]

Protein in Mycobacterium tuberculosis variant bovis Calmette-Guerin: studied in [Zhang 2007]
Substrates and products in Mycobacterium tuberculosis variant bovis Calmette-Guerin: trehalose 6-phosphate + H2O -> trehalose + phosphate [Zhang 2007]

Protein in Thermoplasma acidophilum TA1209: studied in [Rao 2006a]
Substrates and products in Thermoplasma acidophilum TA1209: trehalose 6-phosphate + H2O -> trehalose + phosphate [Rao 2006a]

Protein in Aspergillus fumigatus A1163: gene AFUB_043350 [Puttikamonkul 2010]
Substrates and products in Aspergillus fumigatus A1163: alpha,alpha-trehalose 6-phosphate + H2O -> alpha,alpha-trehalose + phosphate [Puttikamonkul 2010]

Protein in Fusarium graminearum 5035: studied in [Song 2014]
Natural substrates and products in Fusarium graminearum 5035: trehalose 6-phosphate + H2O -> trehalose + phosphate [Song 2014]

Protein in Arthrobacter sp. A3: otsB (E9NR87) [Li 2012]
Natural substrates and products in Arthrobacter sp. A3: trehalose 6-phosphate + H2O -> trehalose + phosphate [Li 2012]

Protein in Saccharomyces cerevisiae ATCC 204508: TPS2 (P31688) [Suarez 2009]
Natural substrates and products in Saccharomyces cerevisiae ATCC 204508: alpha,alpha-trehalose 6-phosphate + H2O -> alpha,alpha-trehalose + phosphate [Suarez 2009]

Protein in Pseudomonas aeruginosa HMSC75E02: A0A1S1GKD7 [Cross 2018]
Natural substrates and products in Pseudomonas aeruginosa HMSC75E02: alpha,alpha-trehalose 6-phosphate + H2O -> alpha,alpha-trehalose + phosphate [Cross 2018]

Protein in Pseudomonas aeruginosa PA96: A0A1V0M5M0 [Cross 2018]
Natural substrates and products in Pseudomonas aeruginosa PA96: alpha,alpha-trehalose 6-phosphate + H2O -> alpha,alpha-trehalose + phosphate [Cross 2018]

References:
[Salminen 1986] Salminen, S.O.; Streeter, J.G. Enzymes of alpha,alpha-trehalose metabolism in soybean nodules (1986), Plant Physiol., 81, 538-541.
[Petzold 2006] Petzold, E.W.; Himmelreich, U.; Mylonakis, E.; Rude, T.; Toffaletti, D.; Cox, G.M.; Miller, J.L.; Perfect, J.R. Characterization and regulation of the trehalose synthesis pathway and its importance in the pathogenicity of Cryptococcus neoformans (2006), Infect. Immun., 74, 5877-5887.
[Cardoso 2007] Cardoso, F.S.; Castro, R.F.; Borges, N.; Santos, H. Biochemical and genetic characterization of the pathways for trehalose metabolism in Propionibacterium freudenreichii, and their role in stress response (2007), Microbiology, 153, 270-280.
[Zhang 2007] Zhang, M.; Yang, Y.; Xu, Y.; Qie, Y.; Wang, J.; Zhu, B.; Wang, Q.; Jin, R.; Xu, S.; Wang, H. Trehalose-6-phosphate phosphatase from Mycobacterium tuberculosis induces humoral and cellular immune responses (2007), FEMS Immunol. Med. Microbiol., 49, 68-74.
[Rao 2006a] Rao, K.N.; Kumaran, D.; Seetharaman, J.; Bonanno, J.B.; Burley, S.K.; Swaminathan, S. Crystal structure of trehalose-6-phosphate phosphatase-related protein: biochemical and biological implications (2006), Protein Sci., 15, 1735-1744.
[Iordachescu 2008] Iordachescu, M.; Imai, R. Trehalose biosynthesis in response to abiotic stresses (2008), J. Integr. Plant Biol., 50, 1223-1229.
[Avonce 2010] Avonce, N.; Wuyts, J.; Verschooten, K.; Vandesteene, L.; Van Dijck, P. The Cytophaga hutchinsonii ChTPSP: First characterized bifunctional TPS-TPP protein as putative ancestor of all eukaryotic trehalose biosynthesis proteins (2010), Mol. Biol. Evol., 27, 359-369.
[Puttikamonkul 2010] Puttikamonkul, S.; Willger, S.; Grahl, N.; Perfect, J.; Movahed, N.; Bothner, B.; Park, S.; Paderu, P.; Perlin, D.; Cramer Jr., R. Trehalose 6-phosphate phosphatase is required for cell wall integrity and fungal virulence but not trehalose biosynthesis in the human fungal pathogen Aspergillus fumigatus (2010), Mol. Microbiol., 77, 891-911.
[Zaparty 2013] Zaparty, M.; Hagemann, A.; Bräsen, C.; Hensel, R.; Lupas, A.N.; Brinkmann, H.; Siebers, B. The first prokaryotic trehalose synthase complex identified in the hyperthermophilic crenarchaeon Thermoproteus tenax. (2013), PLoS One, 8, e61354.
[Shi 2013] Shi, L.; Zhang, H.; Qiu, Y.; Wang, Q.; Wu, X.; Wang, H.; Zhang, X.; Lin, D. Biochemical characterization and ligand-binding properties of trehalose-6-phosphate phosphatase from Mycobacterium tuberculosis (2013), Acta Biochim. Biophys. Sin., 45, 837-844.
[Lawlor 2014] Lawlor, D.W.; Paul, M.J. Source/sink interactions underpin crop yield: the case for trehalose 6-phosphate/SnRK1 in improvement of wheat (2014), Front. Plant Sci., 5, 418.
[Song 2014] Song, X.S.; Li, H.P.; Zhang, J.B.; Song, B.; Huang, T.; Du, X.M.; Gong, A.D.; Liu, Y.K.; Feng, Y.N.; Agboola, R.S.; Liao, Y.C. Trehalose 6-phosphate phosphatase is required for development, virulence and mycotoxin biosynthesis apart from trehalose biosynthesis in Fusarium graminearum (2014), Fungal Genet. Biol., 63, 24-41.
[Li 2012] Li, Y.T.; Zhang, H.H.; Sheng, H.M.; An, L.Z. Cloning, expression and characterization of trehalose-6-phosphate phosphatase from a psychrotrophic bacterium, Arthrobacter strain A3 (2012), World J. Microbiol. Biotechnol., 28, 2713-2721.
[Kapil 2019] Kapil, S.; Petit, C.; Drago, V.; Ronning, D.; Sucheck, S. Synthesis and in vitro characterization of trehalose-based inhibitors of mycobacterial trehalose 6-phosphate phosphatases (2019), ChemBioChem, 20, 260-269 .
[Suarez 2009] Suarez, R.; Calderon, C.; Iturriaga, G. Enhanced tolerance to multiple abiotic stresses in transgenic alfalfa accumulating trehalose (2009), Crop Sci., 49, 1791-1799 .
[Cross 2018] Cross, M.; Biberacher, S.; Park, S.; Rajan, S.; Korhonen, P.; Gasser, R.; Kim, J.; Coster, M.; Hofmann, A. Trehalose 6-phosphate phosphatases of Pseudomonas aeruginosa (2018), FASEB J., 32, 5470-5482 .